otenzepad
Rattus norvegicus, Comparative Toxicogenomics Database, MeSH C048593

Otenzepad binds to protein:
- Chrm2 (PMID 2606156)

Otenzepad results in decreased activity of protein:
- Chrm2 (PMID 3754611)

Interactions in context:
- Tacrine inhibits the reaction [otenzepad binds to CHRM2 protein] (PMID 2606156)
